Reciprocal Loss of CArG-Boxes and Auxin Response Elements Drives Expression Divergence of MPF2-Like MADS-Box Genes Controlling Calyx Inflation
Reciprocal Loss of CArG-Boxes and Auxin Response Elements Drives Expression Divergence of MPF2-Like MADS-Box Genes Controlling Calyx Inflation. Muhammad Ramzan Khan, et al. PLoS One. 2012;7(8):e42781. PMC3416756, F8

Model depicting the interaction of CArG-box and ARF binding elements in Arabidopsis inferred through site-directed mutagenesis, motif swapping and auxin applications. Black bold solid line indicates proximal promoter and black solid line symbolizes the large 1st intron in the coding region. Backward arrow marks the transcription start site. Arrow shows activation, while blocked line indicates repression. Deep sky blue box indicates promoter that allow constitutive expression in vegetative and floral tissues; *, core promoter CArG-box; Black solid box represent 200 bp highly conserved region in the large 1st intron in the coding region; ⊗, ARF binding site; White empty solid box symbolizes exon.

Automatic matches of the figure's words to Homo sapiens gene names (unchecked): CDKN2A, LARGE1, XRN1
